# Marburgvirus matrix protein VP40
KEGG ortholog K27066
Symbol: VP40

[Pathways]
* Virion - Ebolavirus, Lyssavirus and Morbillivirus (map03265)

[Functional classification]
* KEGG Orthology (KO) > Brite Hierarchies > Viral protein families > Viral proteins
* Viral proteins > -ssRNA viruses > Marburg marburgvirus

[References]
* Shepley-McTaggart A et al. Ubiquitin Ligase SMURF2 Interacts with Filovirus VP40 and Promotes Egress of VP40 VLPs. Viruses 13:v13020288 (2021) PMID:33673144
